Organism: Saccharomyces cerevisiae S288C
EC: 2.4.2.10
General function: Involved in orotate phosphoribosyltransferase activity
Specific function: Catalyzes the transfer of a ribosyl phosphate group from 5-phosphoribose 1-diphosphate to orotate, leading to the formation of orotidine monophosphate (OMP)

## Pathways
Pyrimidine metabolism (PW002469); Pyrimidine metabolism (ec00240)

## Reactions
Pyrophosphate + Orotidylic acid <=> Orotic acid + Phosphoribosyl pyrophosphate

## Metabolites
Orotidylic acid; Pyrophosphate; Phosphoribosyl pyrophosphate; Orotic acid

## Gene Ontology
Function: transferase activity, transferring pentosyl groups; orotate phosphoribosyltransferase activity; catalytic activity; transferase activity; transferase activity, transferring glycosyl groups
Process: nucleoside phosphate metabolic process; nucleotide metabolic process; pyrimidine nucleotide metabolic process; pyrimidine nucleotide biosynthetic process; nucleoside metabolic process; metabolic process; nitrogen compound metabolic process; cellular nitrogen compound metabolic process; nucleobase, nucleoside, nucleotide and nucleic acid metabolic process; nucleobase, nucleoside and nucleotide metabolic process

## References
PMID 2651891, PMID 9169872, PMID 17322287, PMID 14562106

Protein: Orotate phosphoribosyltransferase 1 (URA5, YML106W, UniProt P13298); also called OPRT 1, OPRTase 1